MNXR156953: Exchange

Reaction: orotidine 5'-phosphate [side 1] = orotidine 5'-phosphate [side 2]
Mass and charge balanced. Transport between compartments.

The same reaction in each source database:
- BiGG EX_orot5p_e (Exchange): Orotidine 5'-phosphate [model boundary] = Orotidine 5'-phosphate [extracellular]
- BiGG OROT5Ptr (Transport of Orotidylic Acid): Orotidine 5'-phosphate [cytosol] = Orotidine 5'-phosphate [extracellular]
- VMH OROT5Ptr: Orotidine 5-phosphate [extracellular] => Orotidine 5-phosphate [cytosol]
